MNXR105843: Y+LAT2 Utilized transport

Reaction: L-lysine [side 1] + Na(+) [side 2] + L-methionine [side 2] = L-lysine [side 2] + Na(+) [side 1] + L-methionine [side 1]
Mass and charge balanced. Transport between compartments.
Compounds:
- L-lysine (MNXM1364268; chebi:32551), C6H15N2O2, charge 1, SMILES [NH3+]CCCC[C@H]([NH3+])C(=O)[O-]
- Na(+) (MNXM27; chebi:29101), Na, charge 1, SMILES [Na+]
- L-methionine (MNXM738804; chebi:57844), C5H11NO2S, charge 0, SMILES CSCC[C@H]([NH3+])C(=O)[O-]

The same reaction in each source database:
- BiGG r1932 (Y+LAT2 Utilized transport): L-Methionine [cytosol] + Sodium [cytosol] + L-Lysine [extracellular] = L-Lysine [cytosol] + L-Methionine [extracellular] + Sodium [extracellular]
- VMH r1932: Sodium [extracellular] + L-lysine [cytosol] + L-methionine [extracellular] => Sodium [cytosol] + L-lysine [extracellular] + L-methionine [cytosol]
